A KEGG ortholog group

## Functional classification
* KEGG Orthology (KO) > Not Included in Pathway or Brite > Poorly characterized > Function unknown

The ortholog described above: uncharacterized protein
KEGG ortholog K09955

## Genes in model organisms
* Arabidopsis thaliana (thale cress): AT5G12950, AT5G12960
* Oryza sativa japonica (Japanese rice): 4328608, 4341521, 4341522

## Cross-references
* COG: COG3533
